The Tripartite Haemolysin BL (HBL) Family (TC 1.C.41)

Transporter Classification Database family. Class 1: Channels/Pores; subclass 1.C: Pore-Forming Toxins (Proteins and Peptides). Superfamily: Pore-forming Cytotoxin (PfCTx) Superfamily.

The HBL family includes a tipartite haemolysin from Bacillus cereus (Beecher and Wong 2000). The three components are homologous but distantly related to each other. They are called HBL component B, HBL component L1 and HBL component L2. The toxin forms pores and has also been called the enterotoxic, necrotizing, vascular, permeability toxin, a likely virulence factor of B. cereus diarrheal food poisoning and necrotic infections (Sastalla et al. 2013). Two distinct sets of all three HBL components have been isolated from a single B. cereus isolate, MGBC145. Both exhibit haemolytic and vascular permeability activities, and the homologues could function interchangeably. In addition to B. cereus, a homologue, called Haemolysin YhlA has been isolated and characterized from Edwardsiella tarda (Chen et al. 1996).

Inflammasomes are important for host defence against pathogens and homeostasis with commensal microbes. Fox et al. 2020 showed non-haemolytic enterotoxin (NHE) from the human foodborne pathogen, Bacillus cereus, is an activator of the NLRP3 inflammasome and pyroptosis. NHE is a non-redundant toxin to haemolysin BL (HBL) despite having a similar mechanism of action. Via a putative TMS, subunit C of NHE initiates binding to the plasma membrane, leading to the recruitment of subunits B and A, thus forming a tripartite lytic pore that allows efflux of potassium. NHE mediates killing of cells from multiple lineages and hosts, highlighting a versatile functional repertoire in different host species. These data indicate that NHE and HBL operate synergistically to induce inflammation and show that multiple virulence factors from the same pathogen with conserved function and mechanism of action can be exploited for sensing by a single inflammasome (Fox et al. 2020).

The generalized transport reaction catalyzed by HBL is:

Solutes (in) ⇌ solutes (out)